deoxynucleotidyltransferase terminal-interacting protein 2
KEGG ortholog K28792
Symbol: DNTTIP2, FCF2

Genes in model organisms:
- Homo sapiens (human): DNTTIP2
- Drosophila melanogaster (fruit fly): CG1142
- Arabidopsis thaliana (thale cress): AT1G54770, AT5G30495
- Oryza sativa japonica (Japanese rice): 4330616
